A KEGG ortholog group

## Reactions catalysed
* 1,4-beta-D-Mannan + (n-1) H2O <=> n D-Mannose (R01332)

## Pathways
* Fructose and mannose metabolism (map00051)
* Metabolic pathways (map01100)

## Functional classification
* Enzymes > 3. Hydrolases > 3.2  Glycosylases > 3.2.1  Glycosidases, i.e. enzymes that hydrolyse O- and S-glycosyl compounds > 3.2.1.78  this ortholog

Name of this ortholog: mannan endo-1,4-beta-mannosidase
KEGG ortholog K19355
Symbol: MAN
EC: 3.2.1.78

## Genes in model organisms
* Arabidopsis thaliana (thale cress): MAN1, MAN2, AT3G10890, AT3G10900, AT3G30540, MAN5, MAN6, MAN7
* Oryza sativa japonica (Japanese rice): 107276043, MAN2, MAN1, 4330839, MAN4, MAN6, MAN7, 9266557, 9271116

## Cross-references
* COG: COG3934
* GO: 0016985

## References
* Bauer S et al. Development and application of a suite of polysaccharide-degrading enzymes for analyzing plant cell walls. Proc Natl Acad Sci U S A 103:11417-22 (2006) doi:10.1073/pnas.0604632103
